Isodomoic acid A (cpd21266) in ModelSEED biochemistry

formula C15H19NO6, charge -2, mass 311.0; SMILES C/C(=C/C/C=C(\C)C(=O)[O-])[C@H]1C[NH2+][C@H](C(=O)[O-])[C@H]1CC(=O)[O-]; InChIKey DDAJBUQQWFXHDM-UUYKTWPLSA-L

Synonyms: isodomoate A

KEGG C20027; MetaCyc CPD-22491; ChEBI 172367

Formed in:
- O2 + 2-Oxoglutarate + N-(7'-carboxy-7'-demethylgeranyl)-L-glutamate => H2O + CO2 + Succinate + Isodomoic acid A (rxn56479)
Consumed in:
- Isodomoic acid A <=> Domoic acid (rxn59407)